SSH1 (slingshot homolog 1 (Drosophila))
Signalling relations curated in SPIKE. Organism: Homo sapiens.

- Interacts with: CFL1 (IP) [PMID 16713569]; ACTB [PMID 16513117]